Reactions and enzymes of one metabolic pathway
1. meso-2,6-Diaminoheptanedioate = L-lysine + CO2
   enzyme: diaminopimelate decarboxylase (EC 4.1.1.20) [Escherichia coli K-12 lysA; Arabidopsis thaliana LYSA1, LYSA2; Bacillus subtilis subsp. subtilis str. 168 lysA]
   note: natural substrates
   ids: KEGG R00451; MetaCyc DIAMINOPIMDECARB-RXN; SABIO-RK 890; BRENDA BR281,BS390203,BS416933
2. meso-2,6-diaminoheptanedioate + H2O + NADP+ = L-2-amino-6-oxoheptanedioate + NH3 + NADPH + H+
   enzyme: diaminopimelate dehydrogenase (EC 1.4.1.16)
   note: natural substrates
   ids: KEGG R02755; MetaCyc DIAMINOPIMELATE-DEHYDROGENASE-RXN; BRENDA BR36864
3. pyruvate + L-aspartate-4-semialdehyde = (2S,4S)-4-hydroxy-2,3,4,5-tetrahydrodipicolinate + H2O
   enzyme: 4-hydroxy-tetrahydrodipicolinate synthase (EC 4.3.3.7) [Escherichia coli K-12 dapA; Arabidopsis thaliana DHDPS1, DHDPS2; Bacillus subtilis subsp. subtilis str. 168 dapA]
   note: natural substrates
   ids: MetaCyc DIHYDRODIPICSYN-RXN; SABIO-RK 16203; BRENDA BR3399
4. L-aspartate 4-semialdehyde + phosphate + NADP+ = L-4-aspartyl phosphate + NADPH + H+
   enzyme: aspartate-semialdehyde dehydrogenase (EC 1.2.1.11) [Saccharomyces cerevisiae S288C HOM2; Escherichia coli K-12 asd; Bacillus subtilis subsp. subtilis str. 168 asd]
   note: natural substrates
   ids: KEGG R02291; MetaCyc ASPARTATE-SEMIALDEHYDE-DEHYDROGENASE-RXN; SABIO-RK 2255; BRENDA BR36772
5. (S)-2,3,4,5-tetrahydropyridine-2,6-dicarboxylate + NADP+ + H2O = (2S,4S)-4-hydroxy-2,3,4,5-tetrahydrodipicolinate + NADPH + H+
   enzyme: 4-hydroxy-tetrahydrodipicolinate reductase (EC 1.17.1.8) [Escherichia coli K-12 dapB; Arabidopsis thaliana DAPB1, DAPB2; Bacillus subtilis subsp. subtilis str. 168 dapB]
   note: NAD+ (see R04198); Studies of the enzyme from the bacterium |FRAME: TAX-562| have shown that the enzyme accepts |FRAME: CPD-14443| and not |FRAME: 2-3-DIHYDRODIPICOLINATE| as originally thought |CITS: [20503968]|.; natural substrates
   ids: KEGG R04199; MetaCyc RXN-14014; BRENDA BR36807
6. (S)-2,3,4,5-tetrahydropyridine-2,6-dicarboxylate + NAD+ + H2O = (2S,4S)-4-hydroxy-2,3,4,5-tetrahydrodipicolinate + NADH + H+
   enzyme: 4-hydroxy-tetrahydrodipicolinate reductase (EC 1.17.1.8) [Escherichia coli K-12 dapB; Arabidopsis thaliana DAPB1, DAPB2; Bacillus subtilis subsp. subtilis str. 168 dapB]
   note: NADP+ (see R04199); Studies of the enzyme from the bacterium |FRAME: TAX-562| have shown that the enzyme accepts |FRAME: CPD-14443| and not |FRAME: 2-3-DIHYDRODIPICOLINATE| as originally thought |CITS: [20503968]|.; natural substrates
   ids: KEGG R04198; MetaCyc RXN-14014_WOP; BRENDA BR36807_WOP
7. ATP + L-aspartate = ADP + 4-phospho-L-aspartate
   enzyme: aspartate kinase (EC 2.7.2.4) [Saccharomyces cerevisiae S288C HOM3; Escherichia coli K-12 thrA, metL, lysC; Arabidopsis thaliana AK1, AK2, AK3, AKHSDH1, AKHSDH2; Bacillus subtilis subsp. subtilis str. 168 dapG, lysC, yclM]
   note: natural substrates
   ids: KEGG R00480; MetaCyc ASPARTATEKIN-RXN; SABIO-RK 912; BRENDA BR47827
8. L-2-Amino-6-oxoheptanedioate <=> 2,3,4,5-Tetrahydrodipicolinate + H2O
   enzyme:  (EC SPONTANEOUS); spontaneous reaction (EC 0.0.0.0);  (EC 3.5.99)
   note: non-enzymatic; natural substrates
   ids: KEGG R04336; MetaCyc RXN-4821; BRENDA BR52889
Gene names in square brackets are Swiss-Prot proteins with that EC number.

Pathway: L-lysine biosynthesis III (MetaCyc pathway; reactions matched in BKMS-react)